Text mining of the figure suggests these Homo sapiens genes: PGD, PFKFB3, PFKFB1, FAS, ARG1, ACLY, ACOD1, IL16, SUCNR1

Caption: Overview of macrophage metabolic pathways. This diagram depicts the main macrophage pathways during classical and alternative polarization and their components. In red, proteins upregulated in pro-inflammatory (M1) activation; in blue, proteins upregulated during anti-inflammatory (M2) activation. α-KG, alpha-ketoglutarate; ACLY, ATP citrate lyase; ARG1, arginase1; CARLK, carbohydrate kinase-like protein; CPT, carnitine palmitoyl transferase; ETC; Electron Transport Chain; FAO Fatty acid oxidation; FAS, Fatty acid synthesis; GS, glutamine synthetase; GLUT1, glucose transporter 1; IDH, Isocitrate dehydrogenase; IDO, indoleamine dioxygenase; iNOS, inducible nitric oxide synthase; LDH, lactate dehydrogenase; NO, nitric oxide; NOX, NADPH oxidase; ODC, ornithine decarboxylase; PGD, phosphogluconate dehydrogenase; PHD, prolyl hydroxylase; PPP, Pentose phosphate pathway; PFKFB3, phosphofructokinase fructose 2,6-biphosphatase B3; PKM2, pyruvate kinase M2; ROS, Reactive Oxygen Species; SDH, Succinate dehydrogenase; SUCNR1, succinate receptor 1; TCA, Tricarboxylic acid cycle or Krebs cycle.
Paper: The Metabolic Signature of Macrophage Responses. Antonella Viola, et al. Front Immunol. 2019;10:1462. PMC6618143, Figure 3
Pathway figure: Macrophage metabolic pathways
